Reaction: 2-Hydroxycarbamazepine <=> 2-Hydroxyiminostilbene
KEGG reaction R08318

## Equation
2-Hydroxycarbamazepine <=> 2-Hydroxyiminostilbene

## Compounds
2-Hydroxycarbamazepine (C16601, C15H12N2O2)
2-Hydroxyiminostilbene (C16604, C14H11NO)

## Substrate-product pairs
2-Hydroxycarbamazepine / 2-Hydroxyiminostilbene (RC02274)

## Pathways
Drug metabolism - cytochrome P450 (map00982)

## Enzymes
(EC 1.14.14.-)

## Orthologs
cytochrome P450 family 3 subfamily A4 (CYP3A4, K17689): human CYP3A4

## Comment
CYP3A4
incomplete reaction
